A compound

Properties:
- Formula: C10H14O2
- Exact mass: 166.0994
- Mol weight: 166.22

Name of this compound: (+/-)-Asarinol A
KEGG compound C17824

Cross-references:
- PubChem: 96024122
- ChEBI: 81356
- KNApSAcK: C00011050
- NIKKAJI: J348.461K
